# FAM120B
Organism: Homo sapiens
Identifier: Q96EK7
Protein name: Constitutive coactivator of peroxisome proliferator-activated receptor gamma

Regulation collected from pathway and interaction resources:
- AR (Androgen receptor) regulates transcription of FAM120B [HTRIdb; PMID 20610535]
- FOXP3 (Forkhead box protein P3) regulates transcription of FAM120B [HTRIdb; PMID 20554955]
- Binding partners, no direction known: PPARG [SPIKE; PMID 17595322]; TRAF2 [HPRD, HuRI, IntAct, SPIKE; PMID 16189514, 32296183, 16713569]

Intercellular roles and location: intracellular, transmembrane